Sdk2
Organism: Mus musculus
Protein name: Protein sidekick-2

Receptors in cell-cell communication lists:
Dlg3 (MAGUK scaffold protein DLG3): listed by NicheNet v1; predicted
Dlg4 (MAGUK scaffold protein DLG4): listed by NicheNet v1; predicted
Grin1 (Glutamate receptor ionotropic, NMDA 1): listed by NicheNet v1; predicted